An enzyme

[Reaction]
- 4-nitrophenol + NADH + H+ + O2 = 4-nitrocatechol + NAD+ + H2O

[Reactions in KEGG]
- 4-Nitrophenol + Oxygen + NADH + H+ <=> 4-Nitrocatechol + NAD+ + H2O (R03023)

[Substrates]
- 4-nitrophenol; NADH; H+; O2

[Products]
- 4-nitrocatechol; NAD+; H2O

[Pathways]
- Aminobenzoate degradation (map00627)
- Microbial metabolism in diverse environments (map01120)

The enzyme described above: 4-nitrophenol 2-monooxygenase
EC 1.14.13.29
Class: Oxidoreductases > Acting on paired donors, with incorporation or reduction of molecular oxygen > With NADH or NADPH as one donor, and incorporation of one atom of oxygen into the other donor
Systematic name: 4-nitrophenol,NADH:oxygen oxidoreductase (2-hydroxylating)
Also called: 4-nitrophenol hydroxylase; 4-nitrophenol-2-hydroxylase

[Comment]
- A flavoprotein (FAD).

[Orthologs]
- 4-nitrophenol 2-monooxygenase (nphA1, K29135)
- 4-nitrophenol 2-monooxygenase / 4-nitrocatechol 4-monooxygenase, oxygenase component (npcA, K21726)

[History]
- EC 1.14.13.29 created 1989

[References]
- Mitra D and Vaidyanathan CS. A new 4-nitrophenol 2-hydroxylase from a Nocardia sp. Biochem Int 8:609-15 (1984) PMID:6477623
